A biochemical reaction

[Equation]
L-Galactose + NADP+ <=> L-Galactono-1,5-lactone + NADPH + H+

[Compounds]
NADPH (C00005, C21H30N7O17P3)
NADP+ (C00006, C21H29N7O17P3)
H+ (C00080, H)
L-Galactose (C01825, C6H12O6)
L-Galactono-1,5-lactone (C21955, C6H10O6)

[Substrate-product pairs]
L-Galactose / L-Galactono-1,5-lactone (RC00066)

[Pathways]
Ascorbate and aldarate metabolism (map00053)
Metabolic pathways (map01100)

This reaction is L-galactose:NADP+ oxidoreductase.
KEGG reaction R12156

[Enzymes]
(EC 1.1.1.-)

[Orthologs]
L-galactose 1-dehydrogenase (NADP+) (lgaA, K23003)
